stearoyl-CoA:2-O-sulfo-alpha,alpha-trehalose 2'-stearoyltransferase
KEGG reaction R12465

Equation
Stearoyl-CoA + 2-Sulfotrehalose <=> 2-O-Sulfo-2'-stearoyl-alpha,alpha-trehalose + CoA

Compounds
  CoA (C00010, C21H36N7O16P3S)
  Stearoyl-CoA (C00412, C39H70N7O17P3S)
  2-Sulfotrehalose (C20985, C12H22O14S)
  2-O-Sulfo-2'-stearoyl-alpha,alpha-trehalose (C22177, C30H56O15S)

Substrate-product pairs
  CoA / Stearoyl-CoA (RC00004)
  2-Sulfotrehalose / 2-O-Sulfo-2'-stearoyl-alpha,alpha-trehalose (RC00055)

Enzymes
  2-O-sulfo trehalose long-chain-acyltransferase (EC 2.3.1.288)

Orthologs
  2-O-sulfo trehalose long-chain-acyltransferase (papA2, K22795)
